Cyclooxygenase pathway 9 (Mouse)
Organism: Mus musculus
Type: Gene Ontology causal activity model
Gene products: Ptgds

Activities:
1. prostaglandin-D synthase activity, enabled by Ptgds [direct assay: PMID 17715133]
   occurs in: endoplasmic reticulum lumen [PMID 3117794]
   part of: cyclooxygenase pathway (primary output prostaglandin D2(1-)) [PMID 17993463]
   primary input: prostaglandin H2(1-)
   primary output: prostaglandin D2(1-)
2. prostaglandin-endoperoxide synthase activity
   arachidonate => prostaglandin H2(1-)
   occurs in: endoplasmic reticulum lumen [PMID 8521478]
   part of: cyclooxygenase pathway (primary output prostaglandin D2(1-)) [PMID 17993463, PMID 9013559]
Other statements:
- transporter activity (primary output prostaglandin H2(1-); primary input prostaglandin H2(1-))